# CCL1

Organism: Saccharomyces cerevisiae
Source: iPTMnet
Note: the organism is that of the substrates

Substrates (phosphorylation sites) (4):
- GAL4 (galactose-responsive transcription factor GAL4): S837 (PhosphoGRID); PMID 10360183, 1961715
- GCN4 (amino acid starvation-responsive transcription factor GCN4): S17 (PhosphoGRID); S218 (PhosphoGRID); T61 (PhosphoGRID); PMID 11331604, 18407956
- MED4 (Med4p): T237 (PhosphoGRID); PMID 14988503, 15126497, 17287358, 17330950, 17563356, 19795423
- RPO21 (DNA-directed RNA polymerase II core subunit RPO21): S1546 (PhosphoGRID); S1553 (PhosphoGRID); S1560 (PhosphoGRID); S1562 (PhosphoGRID); S1567 (PhosphoGRID); S1569 (PhosphoGRID); S1574 (PhosphoGRID); S1576 (PhosphoGRID); S1581 (PhosphoGRID); S1583 (PhosphoGRID); S1588 (PhosphoGRID); S1590 (PhosphoGRID); S1595 (PhosphoGRID); S1597 (PhosphoGRID); S1602 (PhosphoGRID); S1604 (PhosphoGRID); S1609 (PhosphoGRID); S1611 (PhosphoGRID); S1616 (PhosphoGRID); S1618 (PhosphoGRID); S1623 (PhosphoGRID); S1625 (PhosphoGRID); S1630 (PhosphoGRID); S1632 (PhosphoGRID); S1637 (PhosphoGRID); S1639 (PhosphoGRID); S1644 (PhosphoGRID); S1646 (PhosphoGRID); S1651 (PhosphoGRID); S1653 (PhosphoGRID); S1658 (PhosphoGRID); S1665 (PhosphoGRID); S1667 (PhosphoGRID); S1672 (PhosphoGRID); S1674 (PhosphoGRID); S1679 (PhosphoGRID); S1681 (PhosphoGRID); S1686 (PhosphoGRID); S1688 (PhosphoGRID); S1693 (PhosphoGRID); S1700 (PhosphoGRID); S1702 (PhosphoGRID); S1707 (PhosphoGRID); S1714 (PhosphoGRID); PMID 10594013, 11018013, 11390638, 12972617, 20818391, 9237170, 19450536, 19679665, 20835241
